A lipid-related gene of Arabidopsis thaliana (LIPID MAPS Proteome Database).

EC Number: 1.14.13.132
Catalytic Activity: Squalene + NADPH + O(2) = (3S)-2,3-epoxy-2,3- dihydrosqualene + NADP(+) + H(2)O.
Cofactor: Name=FAD; Xref=ChEBI:CHEBI:57692;
Function: Catalyzes the first oxygenation step in sterol biosynthesis and is suggested to be one of the rate-limiting enzymes in this pathway.
Pathway: Terpene metabolism; lanosterol biosynthesis; lanosterol from farnesyl diphosphate: step 2/3.
Similarity: Belongs to the squalene monooxygenase family. {ECO:0000305}.
Subcellular Location: Membrane {ECO:0000305}; Multi-pass membrane protein {ECO:0000305}.
Tissue Specificity: Expressed mainly in seedlings and inflorescences. {ECO:0000269 PubMed:17426032}.
KEGG pathways: Sesquiterpenoid and triterpenoid biosynthesis; Steroid biosynthesis
Reactome pathways: Activation of gene expression by SREBF (SREBP); Cholesterol biosynthesis
GO function: flavin adenine dinucleotide binding (IEA); squalene monooxygenase activity (IEA)
GO component: integral component of membrane (IEA)
Domains: Aromatic-ring hydroxylase-like; FAD dependent oxidoreductase; Squalene_epoxidase

This is SQP2, squalene monooxygenase 2 (Arabidopsis thaliana).